# putative amino acid transporter
KEGG ortholog K07084
Symbol: yuiF

Functional classification:
KEGG Orthology (KO) > Brite Hierarchies > Protein families: signaling and cellular processes > Transporters
Transporters > Other transporters > Electrochemical potential-driven transporters

Genes in model organisms:
Bacillus subtilis subsp. subtilis 168: yuiF
Pseudomonas aeruginosa PAO1: PA2653

Cross-references:
COG: COG2056
TC: 2.A.8.1.12

References:
Pan S et al. Model-enabled gene search (MEGS) allows fast and direct discovery of enzymatic and transport gene functions in the marine bacterium Vibrio fischeri. J Biol Chem 292:10250-10261 (2017) PMID:28446608
